Pathway: heme O biosynthesis
Organism: Solibacter usitatus (strain Ellin6076)

Class: Porphyrin-containing compound metabolism

Sub-pathway: heme O from protoheme
Step 1 of 1: Protoheme IX farnesyltransferase, gene ctaB (Acid_4382), UniProt Q01YC2, EC 2.5.1.141
  heme b + (2E,6E)-farnesyl diphosphate + H2O = Fe(II)-heme o + diphosphate [RHEA:28070]
  Location: Cell inner membrane; Multi-pass membrane protein
  Evidence for the pathway: by sequence model
